Proposed mechanism of action for Etoposide and LTUSI54
Chemo-sensitisation of HeLa cells to Etoposide by a Benzoxazine in the absence of DNA-PK inhibition. Cheree Fitzgibbon, et al. Invest New Drugs. 2013;31(6):1466-1475. PMC3825418, Fig. 8

Proposed mechanism of action for Etoposide and LTUSI54. LTUSI54 appears to promote the MK2 dependent (p53 independent) pathway of cell cycle arrest over p53 dependent mechanisms. As MK2 is phosphorylated, it phosphorylates HDM2, which destabilises p53, inhibiting the p53 mediated apoptosis pathways

Text mining of the figure suggests these Homo sapiens genes: MAPK12, MDM2, MAPK11, TP53, MAPK14, MAPK13
